hat (ZFIN:ZDB-GENE-070117-2115)
Organism: Danio rerio
Type: Gene Ontology causal activity model

Annotated activities:
- ZDB-GENE-070117-2115 acts causally upstream of or within heart contraction [mutant phenotype: PMID 9007249]